Reaction: calcitriol + NADP(+) + H2O = calcidiol + H(+) + O2 + NADPH
Mass and charge balanced.
Compounds:
- calcitriol (MNXM1370932; chebi:17823), C27H44O3, charge 0, SMILES C=C1/C(=C\C=C2/CCC[C@]3(C)[C@@H]([C@H](C)CCCC(C)(C)O)CC[C@@H]23)C[C@@H](O)C[C@@H]1O
- NADP(+) (MNXM5; chebi:58349), C21H25N7O17P3, charge -3, SMILES NC(=O)C1=CC=C[N+]([C@@H]2O[C@H](COP(=O)([O-])OP(=O)([O-])OC[C@H]3O[C@@H](N4C=NC5=C4N=CN=C5N)[C@H](OP(=O)([O-])[O-])[C@@H]3O)[C@@H](O)[C@H]2O)=C1
- H2O (WATER; mnx:WATER), H2O, charge 0, SMILES [H]O[H]
- calcidiol (MNXM1371240; chebi:17933), C27H44O2, charge 0, SMILES C=C1CC[C@H](O)C/C1=C/C=C1\CCC[C@]2(C)[C@@H]([C@H](C)CCCC(C)(C)O)CC[C@@H]12
- H(+) (MNXM1; mnx:PROTON), H, charge 1, SMILES [H+]
- O2 (MNXM735438; chebi:15379), O2, charge 0, SMILES O=O
- NADPH (MNXM738702; chebi:57783), C21H26N7O17P3, charge -4, SMILES NC(=O)C1=CN([C@@H]2O[C@H](COP(=O)([O-])OP(=O)([O-])OC[C@H]3O[C@@H](N4C=NC5=C4N=CN=C5N)[C@H](OP(=O)([O-])[O-])[C@@H]3O)[C@@H](O)[C@H]2O)C=CC1

The same reaction in each source database:
- BiGG: H2O H2O + Nicotinamide adenine dinucleotide phosphate + 1-alpha,25-Dihydroxyvitamin D3 = H+ + Nicotinamide adenine dinucleotide phosphate - reduced + O2 O2 + 25-Hydroxyvitamin D3
- BiGG: H2O H2O + Nicotinamide adenine dinucleotide phosphate + Calcitriol = H+ + Nicotinamide adenine dinucleotide phosphate - reduced + O2 O2 + 25-Hydroxyvitamin D3
- SABIO-RK: H+ + NADPH + O2 + Calcidiol = H2O + NADP+ + Calcitriol
- SABIO-RK: H+ + NADPH + O2 + Calcidiol = H2O + NADP+ + Dihydroxyvitamin D3
- ModelSEED: NADPH + O2 + H+ + Calcidiol = H2O + NADP + Calcitriol
- VMH: O2 + h + calcidiol + Nicotinamide adenine dinucleotide phosphate - reduced => Water + Nicotinamide adenine dinucleotide phosphate + calcitriol
- VMH: O2 + h + Nicotinamide adenine dinucleotide phosphate - reduced + calcidiol => Water + Nicotinamide adenine dinucleotide phosphate + calcitriol

Names: 1-alpha hydroxylation of 25-hydroxy vitamin D; 1-alpha-Vitamin D-25-hydroxylase (D3); Calcidiol 1-monooxygenase; calcidiol,NADPH:oxygen oxidoreductase (1-hydroxylating); 1-hydroxylase-25-hydroxyvitamin D3; 25-hydroxy D3-1alpha-hydroxylase; 25-hydroxycholecalciferol 1-hydroxylase; 25-hydroxycholecalciferol 1-monooxygenase; 25-hydroxycholecalciferol 1alpha-hydroxylase; 25-hydroxyvitamin D3 1alpha-hydroxylase; R03610; calcidiol 1-monooxygenase; cholestanetriol 26-monooxygenase
EC numbers: 1.14; 1.14.13.13 (Transferred entry: 1.14.15.18); 1.14.15.15 (cholestanetriol 26-monooxygenase); 1.14.15.18 (calcidiol 1-monooxygenase)
Source identifiers: BiGG 25HVITD3c, BiGG 25VITD3Hm, BiGG CADMO, SABIO-RK 3392, SABIO-RK 7072, ModelSEED rxn02578, VMH 25HVITD3c, VMH 25VITD3Hm
MetaNetX MNXR151398
